Organism: Homo sapiens

Subunits:
Histone deacetylase 1 (HDAC1, UniProt Q13547), EC 3.5.1.98. Responsible for the deacetylation of lysine residues on the N-terminal part of the core histones (H2A, H2B, H3 and H4). Histone deacetylation gives a tag for epigenetic repression and plays an important role in transcriptional regulation, cell cycle progression and developmental events. Histone deacetylases act via the formation of large multiprotein complexes. Deacetylates SP proteins, SP1 and SP3, and regulates their function. Component of the BRG1-RB1-HDAC1 complex, which negatively regulates the CREST-mediated transcription in resting neurons. Upon calcium stimulation, HDAC1 is released from the complex and CREBBP is recruited, which facilitates transcriptional activation. Deacetylates TSHZ3 and regulates its transcriptional repressor activity. Deacetylates 'Lys-310' in RELA and thereby inhibits the transcriptional activity of NF-kappa-B. Deacetylates NR1D2 and abrogates the effect of KAT5-mediated relieving of NR1D2 transcription repression activity. Component of a RCOR/GFI/KDM1A/HDAC complex that suppresses, via histone deacetylase (HDAC) recruitment, a number of genes implicated in multilineage blood cell development. Involved in CIART-mediated transcriptional repression of the circadian transcriptional activator: CLOCK-ARNTL/BMAL1 heterodimer. Required for the transcriptional repression of circadian target genes, such as PER1, mediated by the large PER complex or CRY1 through histone deacetylation.
Homeodomain-interacting protein kinase 2 (HIPK2, UniProt Q9H2X6), EC 2.7.11.1. Protein kinase acting as a corepressor of several transcription factors, including SMAD1 and POU4F1/Brn3a and probably NK homeodomain transcription factors. Inhibits cell growth and promotes apoptosis. Involved in transcriptional activation of TP53 and TP73. Phosphorylation of TP53 may be mediated by a TP53-HIPK2-AXIN1 complex. In response to TGFB, cooperates with DAXX to activate JNK. Phosphorylates the antiapoptotic factor CTBP1 and promotes its proteasomal degradation. In the Wnt/beta-catenin signaling pathway acts as an intermediate kinase between TAK1 and NLK to promote the proteasomal degradation of MYB. Phosphorylates CBX4 upon DNA damage and promotes its E3 SUMO-protein ligase activity. PML, HIPK2 and FBXO3 may act synergically to activate p53/TP53-dependent transactivation
Histone-binding protein RBBP4 (RBBP4, UniProt Q09028). Core histone-binding subunit that may target chromatin assembly factors, chromatin remodeling factors and histone deacetylases to their histone substrates in a manner that is regulated by nucleosomal DNA. Component of several complexes which regulate chromatin metabolism. These include the chromatin assembly factor 1 (CAF-1) complex, which is required for chromatin assembly following DNA replication and DNA repair; the core histone deacetylase (HDAC) complex, which promotes histone deacetylation and consequent transcriptional repression; the nucleosome remodeling and histone deacetylase complex (the NuRD complex), which promotes transcriptional repression by histone deacetylation and nucleosome remodeling; the PRC2/EED-EZH2 complex, which promotes repression of homeotic genes during development; and the NURF (nucleosome remodeling factor) complex.
Paired amphipathic helix protein Sin3a (SIN3A, UniProt Q96ST3). Acts as a transcriptional repressor. Corepressor for REST. Interacts with MXI1 to repress MYC responsive genes and antagonize MYC oncogenic activities. Also interacts with MXD1-MAX heterodimers to repress transcription by tethering SIN3A to DNA. Acts cooperatively with OGT to repress transcription in parallel with histone deacetylation. Involved in he control of the circadian rhythms. Required for the transcriptional repression of circadian target genes, such as PER1, mediated by the large PER complex through histone deacetylation.
Transducin-like enhancer protein 2 (TLE2, UniProt Q04725). Transcriptional corepressor that binds to a number of transcription factors. Inhibits the transcriptional activation mediated by CTNNB1 and TCF family members in Wnt signaling. The effects of full-length TLE family members may be modulated by association with dominant-negative AES (By similarity).
Transducin-like enhancer protein 3 (TLE3, UniProt Q04726). Transcriptional corepressor that binds to a number of transcription factors. Inhibits the transcriptional activation mediated by CTNNB1 and TCF family members in Wnt signaling. The effects of full-length TLE family members may be modulated by association with dominant-negative AES (By similarity).
Transducin-like enhancer protein 4 (TLE4, UniProt Q04727). Transcriptional corepressor that binds to a number of transcription factors. Inhibits the transcriptional activation mediated by PAX5, and by CTNNB1 and TCF family members in Wnt signaling. The effects of full-length TLE family members may be modulated by association with dominant-negative AES. Essential for the transcriptional repressor activity of SIX3 during retina and lens development and for SIX3 transcriptional auto-repression (By similarity).

Enzyme or complex: NK-3-Groucho-HIPK2-SIN3A-RbpA48-HDAC1 complex